Kinetic measurements of one enzymatic reaction
Clostridium sp.: butyrate---acetoacetate CoA-transferase (EC 2.8.3.9). Source: Butyryl-CoA:Acetoacetate CoA-transferase from a Lysine-fermenting Clostridium (PMID 624727).
  forward direction; cofactor Mg2+; rate law Ping Pong; pH 8.1, 25 °C; concentration(Mg2+) 0.02 M, concentration(unknown compound) 1.2e-05 to 0.00024 mg/ml, concentration(Acetoacetyl-CoA) 5e-05 M, Km(3-Hydroxybutyrate) 0.044 M, concentration(3-Hydroxybutyrate) 0 to 0.01 M

Reaction: Acetoacetyl-CoA + 3-Hydroxybutyrate <-> Acetoacetate + 3-Hydroxybutanoyl-CoA (SABIO-RK)